female sterile (1) M3, polehole
KEGG ortholog K20227
Symbol: FS1M3

Pathways
- MAPK signaling pathway - fly (map04013)

Genes in model organisms
- Drosophila melanogaster (fruit fly): fs(1)M3

References
- Jimenez G et al. Cell surface proteins Nasrat and Polehole stabilize the Torso-like extracellular determinant in Drosophila oogenesis. Genes Dev 16:913-8 (2002) doi:10.1101/gad.223902
